PLXNA4
Organism: Homo sapiens
Protein name: Plexin-A4

Ligands in cell-cell communication lists:
- SEMA6A (Semaphorin-6A): listed by Baccin 2019 (via LIANA), CellChatDB (via LIANA), CellChatDB v2, CellTalkDB, Cellinker (via LIANA), ConnectomeDB2025, EMBRACE (via LIANA), ICELLNET v2, LIANA consensus, LRdb, NicheNet v2, OmniPath ligrecextra, Ramilowski 2015, connectomeDB2020, iTALK; SEMA6 signalling; cell-cell contact; Semaphorin; plasma membrane ligand; inferred from the human pair; literature supported; PMID 27533782, 20606624, 15814794, 26633812
- SEMA3A (Semaphorin-3A): listed by Baccin 2019 (via LIANA), CellTalkDB, ConnectomeDB2025, EMBRACE (via LIANA), HPMR (via LIANA), LRdb, NicheNet v1, NicheNet v2, OmniPath ligrecextra, Ramilowski 2015, Raredon 2019, connectomeDB2020, iTALK; secreted ligand; literature supported; stimulation; Semaphorins; PMID 15721238, 19020035, 25335892, 26633812, 33503438, 15814794
- FARP2 (FERM, ARHGEF and pleckstrin domain-containing protein 2): listed by CellTalkDB, EMBRACE (via LIANA), LIANA consensus, LRdb, OmniPath ligrecextra, Ramilowski 2015, iTALK; putative; PMID 32196115
- SEMA6B (Semaphorin-6B): listed by CellChatDB (via LIANA), CellChatDB v2, Cellinker (via LIANA), ConnectomeDB2025, ICELLNET v2, LIANA consensus, NicheNet v2; SEMA6 signalling; cell-cell contact; Semaphorin; inferred from the human pair; PMID 27533782, 21832283, 15814794, 26633812
- SEMA6D (Semaphorin-6D): listed by Cellinker (via LIANA), ConnectomeDB2025, NicheNet v1, NicheNet v2; inferred from the human pair; predicted; PMID 14977921
- APLP2 (Amyloid beta precursor like protein 2): listed by CellPhoneDB v5, ICELLNET v2, OmniPath ligrecextra; Signaling by Amyloid-like protein; ligand-receptor; PMID 35922511
- APP (Amyloid-beta precursor protein): listed by CellPhoneDB v5, ICELLNET v2, OmniPath ligrecextra; Signaling by Amyloid-beta precursor protein; ligand-receptor; PMID 35922511
- SEMA3B (Semaphorin-3B): listed by ConnectomeDB2025, NicheNet v2; PMID 25335892
- SEMA3C (Semaphorin-3C): listed by ConnectomeDB2025, NicheNet v2; PMID 29661844
- SEMA3G (Semaphorin-3G): listed by ConnectomeDB2025, NicheNet v2; PMID 32365351
- CLU (Clusterin): listed by ConnectomeDB2025; inferred from the human pair; PMID 27378688
- SEMA3D (Semaphorin-3D): listed by NicheNet v2
- SEMA3F (Semaphorin-3F): listed by NicheNet v2
- SEMA4A (Semaphorin-4A): listed by NicheNet v2